Organism: Lactobacillus johnsonii (strain CNCM I-12250 / La1 / NCC 533)

Sub-pathway: CoA from (R)-pantothenate
Step 4 of 5: Phosphopantetheine adenylyltransferase, gene coaD (LJ_0999), UniProt Q74JV6, EC 2.7.7.3
  (R)-4'-phosphopantetheine + ATP + H(+) = 3'-dephospho-CoA + diphosphate [RHEA:19801]
  Cofactors: Mg(2+)
  Location: Cytoplasm
  Evidence for the pathway: by sequence model
Step 5 of 5: Dephospho-CoA kinase, gene coaE (LJ_1649), UniProt Q74IB6, EC 2.7.1.24
  3'-dephospho-CoA + ATP = ADP + CoA + H(+) [RHEA:18245]
  Location: Cytoplasm
  Evidence for the pathway: by sequence model

Pathway: coenzyme A biosynthesis (cofactor biosynthesis) in Lactobacillus johnsonii (strain CNCM I-12250 / La1 / NCC 533).
